Cytochrome P450 1B1 (gene CYP1B1, UniProt A9CSR6, BMDBP01463)

Organism: Bos taurus
Type: enzyme
General function: Secondary metabolites biosynthesis, transport and catabolism

Associated metabolites:
Iron; Heme